MNXR146049: 1-phosphatidyl-1D-myo-inositol-4,5-bisphosphate 4-phosphohydrolase

Reaction: 1-Phosphatidyl-1D-myo-inositol 5-phosphate + phosphate = Phosphatidylinositol-4,5-bisphosphate + H2O
Mass and charge balanced.
Compounds:
- 1-Phosphatidyl-1D-myo-inositol 5-phosphate (MNXM726046; seedM:cpd13385), C11H15O16P2*2, charge -3, SMILES [*]C(=O)OC[C@H](COP(=O)([O-])O[C@H]1[C@H](O)[C@@H](OP(=O)([O-])[O-])[C@H](O)[C@@H](O)[C@H]1O)OC([*])=O
- phosphate (MNXM9; chebi:43474), HO4P, charge -2, SMILES [H]OP(=O)([O-])[O-]
- Phosphatidylinositol-4,5-bisphosphate (MNXM732420; seedM:cpd12582), C11H14O19P3*2, charge -5, SMILES [*]C(=O)OC[C@H](COP(=O)([O-])O[C@@H]1[C@H](O)[C@H](O)[C@@H](OP(=O)([O-])[O-])[C@H](OP(=O)([O-])[O-])[C@H]1O)OC([*])=O
- H2O (WATER; mnx:WATER), H2O, charge 0, SMILES [H]O[H]
EC numbers: 3.1.3.78 (phosphatidylinositol-4,5-bisphosphate 4-phosphatase)

The same reaction in each source database:
- ModelSEED rxn14353 (1-phosphatidyl-1D-myo-inositol-4,5-bisphosphate 4-phosphohydrolase; R08981): H2O + Phosphatidylinositol-4,5-bisphosphate = Phosphate + 1-Phosphatidyl-1D-myo-inositol 5-phosphate
